Transcription factor: FOS (Fos proto-oncogene, AP-1 transcription factor subunit)
Organism: Homo sapiens
Source: TRRUST v2
Content: regulatory links found by sentence-based text mining and checked by hand

Activated targets (15):
- CASP9 (caspase 9): PMID 20188076
- CCK (cholecystokinin): PMID 1360635, 7693011
- CREM (cAMP responsive element modulator): PMID 21757709
- DDIT3 (DNA damage inducible transcript 3): PMID 20188076
- ERCC4 (ERCC excision repair 4, endonuclease catalytic subunit): PMID 20976523
- EZR (ezrin): PMID 19164283
- FAS (Fas cell surface death receptor): PMID 10903433
- FMO4 (flavin containing dimethylaniline monoxygenase 4): PMID 20188076
- HSPH1 (heat shock protein family H (Hsp110) member 1): PMID 20188076
- MMP1 (matrix metallopeptidase 1): PMID 19028685, 9334186
- NEFL (neurofilament light chain): PMID 8180132
- PTGS2 (prostaglandin-endoperoxide synthase 2): PMID 9620167, 11278336, 12057991, 17556653
- SMAD7 (SMAD family member 7): PMID 15579469
- SOX7 (SRY-box transcription factor 7): PMID 22171135
- SRR (serine racemase): PMID 15681805

Repressed targets (7):
- MYC (MYC proto-oncogene, bHLH transcription factor): PMID 2498162
- CCND1 (cyclin D1): PMID 20188076, 21474819
- SLC10A2 (solute carrier family 10 member 2): PMID 12454857
- CLU (clusterin): PMID 10406964
- SPI1 (Spi-1 proto-oncogene): PMID 9988737
- FOS (Fos proto-oncogene, AP-1 transcription factor subunit): PMID 2498646
- NFKB1 (nuclear factor kappa B subunit 1): PMID 20188076

Targets reported both ways (2):
- MMP9 (matrix metallopeptidase 9): PMID 18809380, 21238464, 21474819, 10935492, 11774399
- NOS2 (nitric oxide synthase 2): PMID 12788789, 9776360

Targets, direction not stated (33):
- OXTR (oxytocin receptor): PMID 10218980
- PGR (progesterone receptor): PMID 14684847
- NQO1 (NAD(P)H quinone dehydrogenase 1): PMID 8004128
- NTS (neurotensin): PMID 7791794
- BATF3 (basic leucine zipper ATF-like transcription factor 3): PMID 12087103
- BCL2L1 (BCL2 like 1): PMID 16911523
- NPPA (natriuretic peptide A): PMID 1530876
- PLAUR (plasminogen activator, urokinase receptor): PMID 10471035
- NTF3 (neurotrophin 3): PMID 7733919
- PDHA1 (pyruvate dehydrogenase E1 subunit alpha 1): PMID 8476854
- NGF (nerve growth factor): PMID 2111020
- PCK2 (phosphoenolpyruvate carboxykinase 2, mitochondrial): PMID 1325459
- LRIG2 (leucine rich repeats and immunoglobulin like domains 2): PMID 22721266
- MELTF (melanotransferrin): PMID 8836133
- PLAU (plasminogen activator, urokinase): PMID 11774399
- CRP (C-reactive protein): PMID 18292576
- FGFBP1 (fibroblast growth factor binding protein 1): PMID 10753873
- FOXA1 (forkhead box A1): PMID 22577344
- VEGFD (vascular endothelial growth factor D): PMID 19136250
- CSTA (cystatin A): PMID 9651321
- IL1A (interleukin 1 alpha): PMID 8688489
- STAR (steroidogenic acute regulatory protein): PMID 19150388
- CXCL8 (C-X-C motif chemokine ligand 8): PMID 12218154
- MMP3 (matrix metallopeptidase 3): PMID 9334186
- NPY (neuropeptide Y): PMID 8036020
- CYP1A2 (cytochrome P450 family 1 subfamily A member 2): PMID 12135113
- SPRR3 (small proline rich protein 3): PMID 9889002
- TP53 (tumor protein p53): PMID 10348347
- MMP7 (matrix metallopeptidase 7): PMID 11774399
- SMAD4 (SMAD family member 4): PMID 11854297
- CD40LG (CD40 ligand): PMID 11160303
- GSTP1 (glutathione S-transferase pi 1): PMID 8206948
- ACTA1 (actin alpha 1, skeletal muscle): PMID 1460048
